L-arginine degradation via AST pathway in Aliivibrio fischeri (strain MJ11) (Vibrio fischeri)

Class: Amino-acid degradation

Sub-pathway: L-glutamate and succinate from L-arginine
Step 2 of 5: N-succinylarginine dihydrolase, gene astB (VFMJ11_A0979), UniProt B5EV09, EC 3.5.3.23
  N(2)-succinyl-L-arginine + 2 H2O + 2 H(+) = N(2)-succinyl-L-ornithine + 2 NH4(+) + CO2 [RHEA:19533]
  Function: Catalyzes the hydrolysis of N(2)-succinylarginine into N(2)-succinylornithine, ammonia and CO(2).
  Evidence for the pathway: by sequence model
Step 4 of 5: N-succinylglutamate 5-semialdehyde dehydrogenase, gene astD (VFMJ11_2394), UniProt B5FBM2, EC 1.2.1.71
  N-succinyl-L-glutamate 5-semialdehyde + NAD(+) + H2O = N-succinyl-L-glutamate + NADH + 2 H(+) [RHEA:10812]
  Function: Catalyzes the NAD-dependent reduction of succinylglutamate semialdehyde into succinylglutamate.
  Evidence for the pathway: by sequence model
